Ortholog: Poxviridae virion membrane protein A17
KEGG ortholog K25970
Symbol: A17L

Pathways:
Virion - Orthopoxvirus (map03268)

Functional classification:
KEGG Orthology (KO) > Brite Hierarchies > Viral protein families > Viral proteins
Viral proteins > dsDNA viruses > Poxviridae

References:
Pacha RF et al. Structure and expression of the vaccinia virus gene which prevents virus-induced breakdown of RNA. J Virol 64:3853-63 (1990) PMID:2370683
Kochan G et al. Membrane cell fusion activity of the vaccinia virus A17-A27 protein complex. Cell Microbiol 10:149-64 (2008) doi:10.1111/j.1462-5822.2007.01026.x
